A KEGG ortholog group

Pathways:
  Lysosome (map04142)
  Phagosome (map04145)
  Salmonella infection (map05132)

Functional classification:
  KEGG Orthology (KO) > Brite Hierarchies > Protein families: signaling and cellular processes > Exosome
  KEGG Orthology (KO) > Brite Hierarchies > Protein families: signaling and cellular processes > Lectins
  Exosome > Exosomal proteins > Exosomal proteins of haemopoietic cells  (B-cell, T-cell, DC-cell, reticulocyte, and mast cell)
  Lectins > P-type lectins

This ortholog is cation-dependent mannose-6-phosphate receptor.
KEGG ortholog K10089
Symbol: M6PR

Genes in model organisms:
  Homo sapiens (human): M6PR
  Mus musculus (house mouse): M6pr
  Saccharomyces cerevisiae (budding yeast): MRL1
  Rattus norvegicus (rat): M6pr
  Danio rerio (zebrafish): m6pr
  Schizosaccharomyces pombe (fission yeast): mrl1

References:
  Gary-Bobo M et al. Mannose 6-phosphate receptor targeting and its applications in human diseases. Curr Med Chem 14:2945-53 (2007) PMID:18220730
  Whyte JR and Munro S. A yeast homolog of the mammalian mannose 6-phosphate receptors contributes to the sorting of vacuolar hydrolases. Curr Biol 11:1074-8 (2001) PMID:11470415
